Pathway: glycine biosynthesis
Organism: Rhizobium etli (strain ATCC 51251 / DSM 11541 / JCM 21823 / NBRC 15573 / CFN 42)

Class: Amino-acid biosynthesis

Sub-pathway: glycine from L-serine
Step 1 of 1: Serine hydroxymethyltransferase, gene glyA (RHE_CH01508), UniProt Q2KA25, EC 2.1.2.1
  (6R)-5,10-methylene-5,6,7,8-tetrahydrofolate + glycine + H2O = (6S)-5,6,7,8-tetrahydrofolate + L-serine [RHEA:15481]
  Cofactors: pyridoxal 5'-phosphate
  Location: Cytoplasm
  Function: Catalyzes the reversible interconversion of serine and glycine with tetrahydrofolate (THF) serving as the one-carbon carrier. This reaction serves as the major source of one-carbon groups required for the biosynthesis of purines, thymidylate, methionine, and other important biomolecules. Also exhibits THF-independent aldolase activity toward beta-hydroxyamino acids, producing glycine and aldehydes, via a retro-aldol mechanism.
  Evidence for the pathway: by sequence model
